Caption: Biosynthetic pathways for ornithine-derived alkaloids, polyamine, and nicotinamide adenine dinucleotide (NAD). Each defined step of the pathway is represented by an arrow and named enzyme, while undefined parts dependent on single or multiple steps are shown with broken arrows. Steps in black are hypothesized to be involved predominantly in alkaloid biosynthesis, while those predominantly associated with related primary metabolic pathways are shown in gray. Quinolinate synthase (QS) is shown in dark gray, as it contributes to both nicotine and NAD pathways. It has been proposed that putrescine N-methyltransferase (PMT) and N-methylputrescine oxidase (MPO) have evolved from spermidine synthase (SPDS) and diamine oxidase (DAO), respectively. AO; aspartate oxidase, QPT; quinolinate phosphoribosyl transferase, ODC; ornithine decarboxylase.
Paper: A model for evolution and regulation of nicotine biosynthesis regulon in tobacco. Masataka Kajikawa, et al. Plant Signal Behav. 2017;12(6):e1338225. PMC5566349, F1
Pathway figure: Biosynthetic pathways for ornithine-derived alkaloids, polyamine, and nicotinamide adenine dinucleotide (NAD)
